Pwp2: innate immunity interactions
Curated in InnateDB. Organism: Mus musculus.

Eed physically associates with Pwp2 (physical association). coimmunoprecipitation, stem cell, embryo, PMID 24457600